# Cebpa (CCAAT/enhancer binding protein alpha)

Organism: Rattus norvegicus
Source: PhosphoSitePlus regulatory sites

Modified sites with a known effect (10):
- S21 phosphorylation: PMSSHLQsPPHAPSN | function: molecular association, regulation | process: cell cycle regulation; cell growth, inhibited; cell differentiation, induced; transcription, inhibited | protein binding: E2F3 (induced); E2F2 (induced) | note: E2F-dependent transactivation | PMID 22212957
- K159 sumoylation: ALRPLVIkQEPREED | function: molecular association, regulation | process: transcription, inhibited | protein binding: HDAC3 (induced) | PMID 23639777
- K159 acetylation: ALRPLVIkQEPREED | process: transcription, altered | PMID 29320743
- T222 phosphorylation: HLQPGHPtPPPTPVP | function: activity, inhibited | process: transcription, altered | note: In 3T3L1 preadipocytes, mutation of T222/T226 to alanines increased transcription at CBE-containing promoter (as compared to WT C/EBP-alpha).  S230A had a similar effect as the double T->A mutation.  The triple alanine mutation had the highest transcription of the reporter gene.  S230A did not reduce T222/226 phosphorylation (although CHIR99021 inhibitor did). | PMID 16600022
- T226 phosphorylation: GHPTPPPtPVPSPHP | function: activity, inhibited | process: transcription, altered | note: In 3T3L1 preadipocytes, mutation of T222/T226 to alanines increased transcription at CBE-containing promoter (as compared to WT C/EBP-alpha).  S230A had a similar effect as the double T->A mutation.  The triple alanine mutation had the highest transcription of the reporter gene.  S230A did not reduce T222/226 phosphorylation (although CHIR99021 inhibitor did). | PMID 16600022
- S230 phosphorylation: PPPTPVPsPHPAPAM | function: activity, inhibited | process: transcription, altered | note: In 3T3L1 preadipocytes, mutation of T222/T226 to alanines increased transcription at CBE-containing promoter (as compared to WT C/EBP-alpha).  S230A had a similar effect as the double T->A mutation.  The triple alanine mutation had the highest transcription of the reporter gene.  S230A did not reduce T222/226 phosphorylation (although CHIR99021 inhibitor did). | PMID 16600022
- S248 phosphorylation: GLPGPGGsLKGLAGP | function: activity, induced | process: cell differentiation, altered; transcription, inhibited; cell growth, altered | PMID 11978795; 18302931; 26153766
- K298 acetylation: RNNIAVRkSRDKAKQ | domain bZIP_2 | function: molecular association, regulation; acetylation | process: autophagy, induced; transcription, altered | protein binding: beclin 1 (induced) | PMID 29320743; 34217716
- K302 acetylation: AVRKSRDkAKQRNVE | domain bZIP_2 | function: molecular association, regulation | process: autophagy, induced | protein binding: beclin 1 (induced) | PMID 34217716
- K326 acetylation: SDNDRLRkRVEQLSR | domain bZIP_2 | function: molecular association, regulation | process: autophagy, induced | protein binding: beclin 1 (induced) | PMID 34217716

Protein type: DNA-binding; Transcription factor
UniProt: P05554
